Pathway figure: Proposed mechanism of endocytic LPS transport during acute LCFA absorption and chronic feeding of a Western-style diet in the jejunum
Paper: Luminal LPS is transported across murine small intestine by a caveolin-1 dependent endocytic mechanism induced by chronic feeding of a Western-style diet. Yasutada Akiba, et al. Gut Microbes. 2025 Oct 30;17(1). PMC12578307, F10
Text mining of the figure suggests these Homo sapiens genes: CD36, CAV1, SRC
Text mining of the figure suggests these Mus musculus genes: fa, Cd36, Cav1, Pv, Src

Caption: A proposed mechanism of endocytic LPS transport during acute LCFA absorption and chronic feeding of a Western-style diet in the jejunum. In general, macromolecules such as LPS do not cross the small intestinal epithelium. Changes in tight junction structure and function increase ion permeability (blue circles), which is accompanied by the reduction of TEER known as ‘pore’ pathway, followed by macromolecule entry through the widened paracellular space, known as the ‘leak’ pathway.58 In contrast, LPS are transcellularly transported during acute LCFA absorption via the lipid raft/CD36/Cav-1 pathway (green dots).16 Furthermore, chronic feeding of a Western-style diet enhances LPS and FD4 transport via an upregulated CD36/Src/Cav-1 pathway, as shown in this study. The absorbed LPS exits the basolateral membrane and enters the PV. LPS, lipopolysaccharide; FD4, FITC-dextran 4000; TEER, transepithelial electrical resistance; LCFA, long-chain fatty acid; Cav-1, caveolin-1; Src, Src kinase; CD36, cluster-of-differentiation 36; PV, portal vein
